Organism: Sorangium cellulosum (strain So ce56) (Polyangium cellulosum (strain So ce56))

Member: Bifunctional protein FolD, gene folD (sce3713), UniProt A9GW22, EC 1.5.1.5, 3.5.4.9
  (6R)-5,10-methylene-5,6,7,8-tetrahydrofolate + NADP(+) = (6R)-5,10-methenyltetrahydrofolate + NADPH [RHEA:22812]
  (6R)-5,10-methenyltetrahydrofolate + H2O = (6R)-10-formyltetrahydrofolate + H(+) [RHEA:23700]
  Function: Catalyzes the oxidation of 5,10-methylenetetrahydrofolate to 5,10-methenyltetrahydrofolate and then the hydrolysis of 5,10-methenyltetrahydrofolate to 10-formyltetrahydrofolate.
  Evidence for the pathway: by sequence model
Member: Serine hydroxymethyltransferase, gene glyA (sce6587), UniProt A9GPH2, EC 2.1.2.1
  (6R)-5,10-methylene-5,6,7,8-tetrahydrofolate + glycine + H2O = (6S)-5,6,7,8-tetrahydrofolate + L-serine [RHEA:15481]
  Cofactors: pyridoxal 5'-phosphate
  Location: Cytoplasm
  Evidence for the pathway: by sequence model

Pathway: tetrahydrofolate interconversion (one-carbon metabolism) in Sorangium cellulosum (strain So ce56) (Polyangium cellulosum (strain So ce56)).
